Pathway: thiamine diphosphate biosynthesis
Organism: Shigella sonnei (strain Ss046)

Class: Cofactor biosynthesis

Member: Phosphomethylpyrimidine synthase, gene thiC (SSON_4167), UniProt Q3YUZ0, EC 4.1.99.17
  5-amino-1-(5-phospho-beta-D-ribosyl)imidazole + S-adenosyl-L-methionine = 4-amino-2-methyl-5-(phosphooxymethyl)pyrimidine + CO + 5'-deoxyadenosine + formate + L-methionine + 3 H(+) [RHEA:24840]
  Cofactors: [4Fe-4S] cluster
  Function: Catalyzes the synthesis of the hydroxymethylpyrimidine phosphate (HMP-P) moiety of thiamine from aminoimidazole ribotide (AIR) in a radical S-adenosyl-L-methionine (SAM)-dependent reaction.
  Evidence for the pathway: by sequence model
Member: Thiazole synthase, gene thiG (SSON_4163), UniProt Q3YUZ4, EC 2.8.1.10
  [ThiS sulfur-carrier protein]-C-terminal-Gly-aminoethanethioate + 2-iminoacetate + 1-deoxy-D-xylulose 5-phosphate = [ThiS sulfur-carrier protein]-C-terminal Gly-Gly + 2-[(2R,5Z)-2-carboxy-4-methylthiazol-5(2H)-ylidene]ethyl phosphate + 2 H2O + H(+) [RHEA:26297]
  Location: Cytoplasm
  Evidence for the pathway: by sequence model
Member: tRNA sulfurtransferase, gene thiI (SSON_0400), UniProt Q3Z4Y6, EC 2.8.1.4
  [ThiI sulfur-carrier protein]-S-sulfanyl-L-cysteine + a uridine in tRNA + 2 reduced [2Fe-2S]-[ferredoxin] + ATP + H(+) = [ThiI sulfur-carrier protein]-L-cysteine + a 4-thiouridine in tRNA + 2 oxidized [2Fe-2S]-[ferredoxin] + AMP + diphosphate [RHEA:24176]
  [ThiS sulfur-carrier protein]-C-terminal Gly-Gly-AMP + S-sulfanyl-L-cysteinyl-[cysteine desulfurase] + AH2 = [ThiS sulfur-carrier protein]-C-terminal-Gly-aminoethanethioate + L-cysteinyl-[cysteine desulfurase] + A + AMP + 2 H(+) [RHEA:43340]
  Location: Cytoplasm
  Function: Catalyzes the ATP-dependent transfer of a sulfur to tRNA to produce 4-thiouridine in position 8 of tRNAs, which functions as a near-UV photosensor. Also catalyzes the transfer of sulfur to the sulfur carrier protein ThiS, forming ThiS-thiocarboxylate. This is a step in the synthesis of thiazole, in the thiamine biosynthesis pathway. The sulfur is donated as persulfide by IscS.
  Evidence for the pathway: by sequence model

Sub-pathway: 4-methyl-5-(2-phosphoethyl)-thiazole from 5-(2-hydroxyethyl)-4-methylthiazole
Step 1 of 1: Hydroxyethylthiazole kinase, gene thiM (SSON_2152), UniProt Q3Z0A6, EC 2.7.1.50
  5-(2-hydroxyethyl)-4-methylthiazole + ATP = 4-methyl-5-(2-phosphooxyethyl)-thiazole + ADP + H(+) [RHEA:24212]
  Cofactors: Mg(2+)
  Evidence for the pathway: by sequence model

Sub-pathway: thiamine phosphate from 4-amino-2-methyl-5-diphosphomethylpyrimidine and 4-methyl-5-(2-phosphoethyl)-thiazole
Step 1 of 1: Thiamine-phosphate synthase, gene thiE (SSON_4166), UniProt Q3YUZ1, EC 2.5.1.3
  2-[(2R,5Z)-2-carboxy-4-methylthiazol-5(2H)-ylidene]ethyl phosphate + 4-amino-2-methyl-5-(diphosphooxymethyl)pyrimidine + 2 H(+) = thiamine phosphate + CO2 + diphosphate [RHEA:47844]
  2-(2-carboxy-4-methylthiazol-5-yl)ethyl phosphate + 4-amino-2-methyl-5-(diphosphooxymethyl)pyrimidine + 2 H(+) = thiamine phosphate + CO2 + diphosphate [RHEA:47848]
  4-methyl-5-(2-phosphooxyethyl)-thiazole + 4-amino-2-methyl-5-(diphosphooxymethyl)pyrimidine + H(+) = thiamine phosphate + diphosphate [RHEA:22328]
  Cofactors: Mg(2+)
  Evidence for the pathway: by sequence model

Sub-pathway: thiamine phosphate from thiamine
Step 1 of 1: Thiamine kinase, gene thiK (SSON_1126), UniProt Q3Z311, EC 2.7.1.89
  thiamine + ATP => thiamine phosphate + ADP + H(+) [RHEA:12012]
  Evidence for the pathway: by sequence model
